Thiamine diphosphate biosynthesis in Campylobacter lari (strain RM2100 / D67 / ATCC BAA-1060)

Class: Cofactor biosynthesis

Sub-pathway: 4-methyl-5-(2-phosphoethyl)-thiazole from 5-(2-hydroxyethyl)-4-methylthiazole
Step 1 of 1: Hydroxyethylthiazole kinase, gene thiM (Cla_1123), UniProt B9KD06, EC 2.7.1.50
  5-(2-hydroxyethyl)-4-methylthiazole + ATP = 4-methyl-5-(2-phosphooxyethyl)-thiazole + ADP + H(+) [RHEA:24212]
  Cofactors: Mg(2+)
  Evidence for the pathway: by sequence model
